3-methyl-2-(methylamino)pentanoic acid
Rattus norvegicus, Comparative Toxicogenomics Database, MeSH C000589818

Effects on cell and tissue processes:
- [Indomethacin affects amino acid metabolic process] which results in increased abundance of 3-methyl-2-(methylamino)pentanoic acid, in Liver (PMID 36868495)
